# ILRUN
Organism: Homo sapiens
Identifier: Q9H6K1
Protein name: Protein ILRUN

Regulation collected from pathway and interaction resources:
1. Signalling regulators without a cited paper, each acts on ILRUN: CDK2 [HPRD, PhosphoSite, iPTMnet, phosphoELM]
2. AR (Androgen receptor) regulates transcription of ILRUN [HTRIdb; PMID 20610535]
3. FOXP3 (Forkhead box protein P3) regulates transcription of ILRUN [HTRIdb; PMID 20554955]
4. Phosphorylation at Ser215 by CDK2 [HPRD, PhosphoSite, phosphoELM]

Intercellular roles and location: intracellular